# TCA cycle (ubiquinol-4)

Organism: Pseudomonas aeruginosa PAO1
Source: PAMDB

## Reactions of these enzymes among the pathway's metabolites
1. Succinyl-CoA + Adenosine diphosphate + Phosphate + ADP => Adenosine triphosphate + Coenzyme A + Succinic acid; enzyme: Succinyl-CoA ligase [ADP-forming] subunit beta (sucC)

## Proteins
3-isopropylmalate dehydratase large subunit (leuC, PA3121); Isocitrate dehydrogenase [NADP] (icd, PA2623); Succinyl-CoA ligase [ADP-forming] subunit beta (sucC, PA1588)

## Metabolites
L-Malic acid; Adenosine diphosphate; Coenzyme A; Phosphate; NADH; D-threo-Isocitric acid; Carbon dioxide; Oxoglutaric acid; Water; NADP; NADPH; Oxalacetic acid; Hydroquinone; Succinic acid; Quinone; Ubiquinone-4; Hydrogen Ion; Adenosine triphosphate; cis-Aconitic acid; Citric acid; NAD; Succinyl-CoA; Fumaric acid; Acetyl-CoA